Organism: Ruminiclostridium cellulolyticum (strain ATCC 35319 / DSM 5812 / JCM 6584 / H10) (Clostridium cellulolyticum)

Sub-pathway: 7,8-dihydroneopterin triphosphate from GTP
Step 1 of 1: GTP cyclohydrolase 1, gene folE (Ccel_1328), UniProt B8I184, EC 3.5.4.16
  GTP + H2O = 7,8-dihydroneopterin 3'-triphosphate + formate + H(+) [RHEA:17473]
  Evidence for the pathway: by sequence model

Pathway: 7,8-dihydroneopterin triphosphate biosynthesis (cofactor biosynthesis) in Ruminiclostridium cellulolyticum (strain ATCC 35319 / DSM 5812 / JCM 6584 / H10) (Clostridium cellulolyticum).
